Pathway: coenzyme A biosynthesis
Organism: Mycobacterium bovis (strain BCG / Pasteur 1173P2)

Class: Cofactor biosynthesis

Sub-pathway: CoA from (R)-pantothenate
Step 1 of 5: Pantothenate kinase, gene coaA (BCG_1152c), UniProt A1KHN2, EC 2.7.1.33
  (R)-pantothenate + ATP = (R)-4'-phosphopantothenate + ADP + H(+) [RHEA:16373]
  Location: Cytoplasm
  Evidence for the pathway: by sequence model
Step 1 of 5: Type III pantothenate kinase, gene coaX (BCG_3664c), UniProt A1KPT5, EC 2.7.1.33
  (R)-pantothenate + ATP = (R)-4'-phosphopantothenate + ADP + H(+) [RHEA:16373]
  Cofactors: NH4(+), K(+)
  Location: Cytoplasm
  Evidence for the pathway: by sequence model
Step 4 of 5: Phosphopantetheine adenylyltransferase, gene coaD (BCG_2986c), UniProt A1KMV9, EC 2.7.7.3
  (R)-4'-phosphopantetheine + ATP + H(+) = 3'-dephospho-CoA + diphosphate [RHEA:19801]
  Cofactors: Mg(2+)
  Location: Cytoplasm
  Function: Reversibly transfers an adenylyl group from ATP to 4'-phosphopantetheine, yielding dephospho-CoA (dPCoA) and pyrophosphate.
  Evidence for the pathway: by sequence model
